Nuclear receptor ROR-alpha (RORA, UniProt P35398)

Organism: Homo sapiens

Regulation:
NAD-dependent protein deacetylase sirtuin-1 activates (+) [Peroxisome proliferator-activated receptor gamma coactivator 1-alpha:Nuclear receptor ROR-alpha]
[Peroxisome proliferator-activated receptor gamma coactivator 1-alpha:Nuclear receptor ROR-alpha] activates (+) BMAL1/CLOCK complex

Function:
Orphan nuclear receptor. Binds DNA as a monomer to hormone response elements (HRE) containing a single core motif half-site preceded by a short A-T-rich sequence. This isomer binds to the consensus sequence 5'-[AT][TA]A[AT][CGT]TAGGTCA-3'. Regulates a number of genes involved in lipid metabolism such as apolipoproteins AI, APOA5, CIII, CYP71 and PPARgamma, in cerebellum and photoreceptor development including PCP2, OPN1SW, OPN1SM AND ARR3, in circadian rhythm with BMAL1, and skeletal muscle development with MYOD1. Possible receptor for cholesterol or one of its derivatives